EC 1.8.7.3: ferredoxin:CoB-CoM heterodisulfide reductase (BRENDA) (part 1 of 2)
Reaction: 2 oxidized ferredoxin [iron-sulfur] cluster + CoB + CoM = 2 reduced ferredoxin [iron-sulfur] cluster + CoM-S-S-CoB + 2 H+
Class: Oxidoreductases > Acting on a sulfur group of donors > With an iron-sulfur protein as acceptor
Synonyms: CoB-CoM heterodisulfide reductase, CoB-CoM heterodisulfide reductase iron-sulfur subunit A, CoB-S-S-CoM reductase, Coenzyme B-Coenzyme M heterodisulfide reductase, ferredoxin:heterodisulfide oxidoreductase, HDR, hdrA1B1C1, hdrA2B2C2, HdrABC, HdrB, HdrB2, HdrB2C2, HdrD, heterodisulfide reductase, Mhun_1838, More
MetaCyc pathways: coenzyme B/coenzyme M regeneration II (ferredoxin-dependent)

Protein:
- Desulfovibrio vulgaris, Desulfovibrio vulgaris ATCC 29579, Methanomassiliicoccus luminyensis, Methanomassiliicoccus luminyensis DSM 25720, Methanosarcina acetivorans, Acidithiobacillus caldus, Methanothermobacter marburgensis, Methanothermobacter wolfeii [Ramos 2015, Kroeninger 2016, Yan 2017, Mangold 2011, Fielding 2013, Buan 2010, Kroeninger 2019, Wagner 2017]
- A0A2D0TCB9 (AND A0A2D0TCB4 AND A0A2D0TC97 CoB-CoM heterodisulfide reductase subunits A, B, and C); Methanothermococcus thermolithotrophicus, Methanothermococcus thermolithotrophicus DSM 2095 [Yan 2018]
- A0A2D0TCB9 (CoB-CoM heterodisulfide reductase iron-sulfur subunit A); Methanothermococcus thermolithotrophicus, Methanothermococcus thermolithotrophicus DSM 2095 [Lubner 2017]
- A0A2D0TCB9, A0A2D0TCB4, A0A2D0TC97 (CoB-CoM heterodisulfide reductase subunits A, B, and C); Methanothermococcus thermolithotrophicus, Methanothermococcus thermolithotrophicus DSM 2095 [Wagner 2017]
- hdrA (P60200), hdrB1 (Q58153), hdrB2 (Q58273), hdrC1 (Q58154), hdrC2 (Q58274) (CoB-CoM heterodisulfide reductase subunits A, B1, B2, C1, and C2; Methanococcus jannaschii); Methanocaldococcus jannaschii, Methanocaldococcus jannaschii ATCC 43067, Methanocaldococcus jannaschii DSM 2661, Methanocaldococcus jannaschii JAL-1, Methanocaldococcus jannaschii JCM 10045, Methanocaldococcus jannaschii NBRC 100440 [Wagner 2017]
- hdrB (Q50755) (subunit HdrB); Methanothermobacter marburgensis [Hamann 2007]
- Mhun_1838 (Q2FKZ1); Methanospirillum hungatei [Watanabe 2021]

Reaction and mechanism:
- 2 oxidized ferredoxin [iron-sulfur] cluster + CoB + CoM = 2 reduced ferredoxin [iron-sulfur] cluster + CoM-S-S-CoB + 2 H+ (subunit HdrB of heterodisulfide reductase (HdrABC-MvhAGD) contains two noncubane [4Fe-4S] clusters tht are involved in reduction activity. The heterodisulfide is clamped between the two noncubane [4Fe-4S] clusters and homolytically cleaved, forming coenzyme M and B bound to each iron. Coenzymes are consecutively released upon one-by-one electron transfer); Methanothermobacter wolfeii, Methanothermococcus thermolithotrophicus, Methanocaldococcus jannaschii [Wagner 2017]
- 2 oxidized ferredoxin [iron-sulfur] cluster + CoB + CoM = 2 reduced ferredoxin [iron-sulfur] cluster + CoM-S-S-CoB + 2 H+ reaction mechanism, overview; Methanothermococcus thermolithotrophicus [Yan 2018]

Natural substrates and products:
- 2 reduced ferredoxin [iron-sulfur] cluster + CoB + CoM + 2 H+ -> 2 H2 + 2 oxidized ferredoxin [iron-sulfur] cluster + CoM-S-S-CoB; Methanothermococcus thermolithotrophicus, Methanothermococcus thermolithotrophicus DSM 2095 [Yan 2018]
- 2 reduced ferredoxin [iron-sulfur] cluster + CoM-S-S-CoB + 2 H+ -> 2 oxidized ferredoxin [iron-sulfur] cluster + CoB + CoM; Methanothermococcus thermolithotrophicus, Methanothermococcus thermolithotrophicus DSM 2095, Methanomassiliicoccus luminyensis, Methanothermobacter wolfeii, Methanocaldococcus jannaschii, Methanocaldococcus jannaschii NBRC 100440, Methanocaldococcus jannaschii DSM 2661, Methanocaldococcus jannaschii ATCC 43067, Methanocaldococcus jannaschii JAL-1, Methanocaldococcus jannaschii JCM 10045, Methanospirillum hungatei [Lubner 2017, Kroeninger 2019, Wagner 2017, Watanabe 2021]
- Methanothermococcus thermolithotrophicus Hdr receives two electrons from the oxidation of H2 through MvhAGD [NiFe]-hydrogenase, cf. EC 1.8.98.4 ? additional information; comment, then products: Hdr receives two electrons from the oxidation of H2 through MvhAGD [NiFe]-hydrogenase, cf. EC 1.8.98.4; Methanothermococcus thermolithotrophicus DSM 2095 [Lubner 2017]
- oxidized ferredoxin [iron-sulfur] cluster + CoB + CoM -> reduced ferredoxin [iron-sulfur] cluster + CoM-S-S-CoB + H+; Methanomassiliicoccus luminyensis, Methanomassiliicoccus luminyensis DSM 25720, Methanothermobacter marburgensis, Acidithiobacillus caldus, Methanosarcina acetivorans [Kroeninger 2016, Hamann 2007, Mangold 2011, Fielding 2013, Buan 2010]
- oxidized ferredoxin [iron-sulfur] cluster + CoB + CoM <=> reduced ferredoxin [iron-sulfur] cluster + CoM-S-S-CoB + H+; Methanosarcina acetivorans [Yan 2017]
- reduced ferredoxin [iron-sulfur] cluster + CoM-S-S-CoB + H+ -> oxidized ferredoxin [iron-sulfur] cluster + CoB + CoM; Desulfovibrio vulgaris, Desulfovibrio vulgaris ATCC 29579 [Ramos 2015]
- reduced ferredoxin [iron-sulfur] cluster + CoM-S-S-CoB + H+ <=> oxidized ferredoxin [iron-sulfur] cluster + CoB + CoM; Methanosarcina acetivorans [Yan 2017]
- reduced ferredoxin [iron-sulfur] cluster + DsrC-S-S-DsrC + H+ -> oxidized ferredoxin [iron-sulfur] cluster + DsrC + DsrC; Desulfovibrio vulgaris, Desulfovibrio vulgaris ATCC 29579 [Ramos 2015]

Substrates and products:
- thiols are only produced when membranes of Methanomassiliicoccus luminyensis, HdrD, Fd, and IOR are present. In the absence of Fd, HdrD, or washed membranes, thiol formation is very low indicating that all above-mentioned components are necessary for an effective electron transfer from Fdred to CoM-S-S-CoB. Fd:heterodisulfide reductase activity is measured by the oxidation of Fdred as the initial reaction and thiol formation by CoM-S-S-CoB reduction as a final reaction of the proposed electron transport chain. At least one membrane-bound enzyme is needed for electron transport; Methanomassiliicoccus luminyensis [Kroeninger 2019]
- 2 reduced ferredoxin [iron-sulfur] cluster + CoB + CoM + 2 H+ -> 2 H2 + 2 oxidized ferredoxin [iron-sulfur] cluster + CoM-S-S-CoB; Methanothermococcus thermolithotrophicus, Methanothermococcus thermolithotrophicus DSM 2095 [Yan 2018]
- 2 reduced ferredoxin [iron-sulfur] cluster + CoM-S-S-CoB + 2 H+ -> 2 oxidized ferredoxin [iron-sulfur] cluster + CoB + CoM; Methanothermococcus thermolithotrophicus, Methanothermococcus thermolithotrophicus DSM 2095 [Lubner 2017]
- Hdr receives two electrons from the oxidation of H2 through MvhAGD [NiFe]-hydrogenase, cf. EC 1.8.98.4 Methanothermococcus thermolithotrophicus ? Hdr receives two electrons from the oxidation of H2 through MvhAGD [NiFe]-hydrogenase, cf. EC 1.8.98.4; products: (not stated); Methanothermococcus thermolithotrophicus DSM 2095 [Lubner 2017]
- heterodisulfide reductase (HdrABC) reduces the disulfide bond with electrons supplied from the oxidation of 2H2 or 2HCO2H catalyzed by F420-independent hydrogenase or Fdh. The exergonic reduction of CoMS-SCoB drives the endergonic reduction of CO2 in the first step via FBEB by HdrABC Methanothermococcus thermolithotrophicus ? heterodisulfide reductase (HdrABC) reduces the disulfide bond with electrons supplied from the oxidation of 2H2 or 2HCO2H catalyzed by F420-independent hydrogenase or Fdh. The exergonic reduction of CoMS-SCoB drives the endergonic reduction of CO2 in the first step via FBEB by HdrABC; products: (not stated); Methanothermococcus thermolithotrophicus DSM 2095 [Yan 2018]
- oxidized methyl viologen + CoB + CoM -> reduced methyl viologen + CoM-S-S-CoB + H+; Methanomassiliicoccus luminyensis, Methanomassiliicoccus luminyensis DSM 25720 [Kroeninger 2016]

Cofactors:
- the enzyme contains (4Fe-4S)clusters; Methanospirillum hungatei [Watanabe 2021]
- the thioredoxin reductase domain of HdrA (145 to 236 and 315 to 567) resembles thioredoxin reductase in the fold and geometry of the FAD-binding site but forms a completely different dimer interface, owing to the perpendicular position of the respective two-fold axes. The thioredoxin-reductase domain of HdrA has, in addition, a [4Fe-4S] cluster (HA4) that is surrounded by several basic residues and coordinated with a Cys386, Cys399, Cys403, and Cys404 sequence motif (consensus sequence CX10-16-Y/W/H/F-C-S/A/C-X2-3CC); Methanothermobacter wolfeii, Methanothermococcus thermolithotrophicus, Methanocaldococcus jannaschii [Wagner 2017]
- [4Fe-4S]-center; Methanosarcina acetivorans, Methanothermobacter marburgensis [Yan 2017, Hamann 2007]
- FAD; Methanothermobacter marburgensis [Hamann 2007]
- FAD (required for activity. Conformational changes within the HdrA subunit provide a conformationally gated pathway for electrons to and from the bifurcating flavin adenine dinucleotide (FAD)); Methanospirillum hungatei [Watanabe 2021]
- FAD (the multisubunit enzyme complex is composed of a dimer of two HdrABC-MvhAGD heterohexamers with a flavin-containing HdrA dimer in the center, to which two catalytic arms, MvhAGD and HdrBC, are attached); Methanothermobacter wolfeii, Methanothermococcus thermolithotrophicus, Methanocaldococcus jannaschii [Wagner 2017]
- FAD the enzyme is an iron-sulfur subunit A of the HdrABC complex and contains [4 Fe-4S] clusters; Methanothermococcus thermolithotrophicus [Lubner 2017]
- Fe-S center (subunits HdrB of heterodisulfide reductase (HdrABC-MvhAGD) contains two noncubane [4Fe-4S] clusters used for reduction activity. The two noncubane [4Fe-4S] clusters are composed of fused [3Fe-4S]-[2Fe-2S] units sharing 1 iron (Fe) and 1 sulfur (S), which are coordinated at the CCG motifs. The N-terminal domain has a fold similar to MvhD but contains, instead of a [2Fe-2S] cluster, a [4Fe-4S] cluster (HA3) that is unusually ligated by five cysteines); Methanothermobacter wolfeii, Methanothermococcus thermolithotrophicus [Wagner 2017]
- Fe-S center (subunits HdrB of heterodisulfide reductase (HdrABC-MvhAGD) contains two noncubane [4Fe-4S] clusters used for reduction activity. The two noncubane [4Fe-4S] clusters are composed of fused [3Fe-4S]-[2Fe-2S] units sharing 1 iron and 1 sulfur, which are coordinated at the CCG motifs. The N-terminal domain has a fold similar to MvhD but contains, instead of a [2Fe-2S] cluster, a [4Fe-4S] cluster (HA3) that is unusually ligated by five cysteines); Methanocaldococcus jannaschii [Wagner 2017]
- Ferredoxin; Methanothermococcus thermolithotrophicus, Methanomassiliicoccus luminyensis, Methanospirillum hungatei [Lubner 2017, Kroeninger 2019, Yan 2018, Watanabe 2021]
- the HdrABC·MvhAGD (see also EC 1.8.98.1) complex is abundant in iron-sulfur cofactors, with 11 [4 Fe-4S] clusters, one [2 Fe-2S], a Ni-Fe site for H2 catalysis, and two noncubane iron-sulfur clusters; Methanothermococcus thermolithotrophicus [Lubner 2017]

Metals and ions:
- Fe2+ (in (4Fe-4S)clusters); Methanospirillum hungatei [Watanabe 2021]
- Fe2+ (in two noncubane [4Fe-4S] clusters of HdrB. The two noncubane [4Fe-4S] clusters are composed of fused [3Fe-4S]-[2Fe-2S] units sharing 1 iron and 1 sulfur, which are coordinated at the CCG motifs); Methanothermobacter wolfeii, Methanothermococcus thermolithotrophicus, Methanocaldococcus jannaschii [Wagner 2017]
- Fe2+ the enzyme is an iron-sulfur subunit A of the HdrABC complex and contains [4 Fe-4S] clusters; Methanothermococcus thermolithotrophicus [Lubner 2017]
- Zn2+ (required); Desulfovibrio vulgaris, Methanosarcina acetivorans [Ramos 2015, Yan 2017]

KM:
- 0.05 mM for CoM-S-S-CoB (subunit HdrB2C2, at 21°C, pH not specified in the publication); Methanosarcina acetivorans [Yan 2017]
- 1.1 mM for CoB (subunit HdrB2, at 21°C, pH not specified in the publication); Methanosarcina acetivorans [Yan 2017]
- 1.2 mM for CoB (subunit HdrB2C2, at 21°C, pH not specified in the publication); Methanosarcina acetivorans [Yan 2017]
- 1.2 mM for CoM (subunit HdrB2, at 21°C, pH not specified in the publication); Methanosarcina acetivorans [Yan 2017]
- 1.4 mM for CoM (subunit HdrB2C2, at 21°C, pH not specified in the publication); Methanosarcina acetivorans [Yan 2017]

Function:
- enzymological and structural characterizations of Fdh-Hdr-Fmd complexes from Methanospirillum hungatei. The complexes catalyze the reaction using electrons from formate and the reduced form of the electron carrier F420. Conformational changes in HdrA mediate electron bifurcation, and polyferredoxin FmdF directly transfers electrons to the CO2 reduction site, as evidenced by methanofuran-dependent flavin-based electron bifurcation even without free ferredoxin, a diffusible electron carrier between Hdr and Fmd. Conformational changes within the HdrA subunit provide a conformationally gated pathway for electrons to and from the bifurcating flavin adenine dinucleotide (FAD). The dimeric Fdh- Hdr-Fmd structure reveals that FdhAB and HdrABC are connected via MvhD and that a polyferredoxin FmdF bridges HdrABC and FmdABCDG. Tertiary and quartenary enzyme complex structures and structure-function analysis, detailed overview; Methanospirillum hungatei [Watanabe 2021]
- the methanogenic heterodisulfide reductase (HdrABC-MvhAGD) uses two noncubane [4Fe-4S] clusters for reduction. Analysis of the structure of the native heterododecameric HdrABC-MvhAGD complex at 2.15 A resolution. Subunit HdrB of heterodisulfide reductase (HdrABC-MvhAGD) contains two noncubane [4Fe-4S] clusters tht are involved in reduction activity. The heterodisulfide is clamped between the two noncubane [4Fe-4S] clusters and homolytically cleaved, forming coenzyme M and B bound to each iron. Coenzymes are consecutively released upon one-by-one electron transfer. The HdrABC-MvhAGD atomic model serves as a structural template for numerous HdrABC homologs involved in diverse microbial metabolic pathways. The multisubunit enzyme complex is composed of a dimer of two HdrABC-MvhAGD heterohexamers with a flavin-containing HdrA dimer in the center, to which two catalytic arms, MvhAGD and HdrBC, are attached. MvhA and MvhG are homologous to the large and small subunits of [NiFe] hydrogenase (EC 1.12.7.2), respectively. The thioredoxin reductase domain of HdrA (145 to 236 and 315 to 567) resembles thioredoxin reductase in the fold and geometry of the FAD-binding site but forms a completely different dimer interface, owing to the perpendicular position of the respective two-fold axes. The thioredoxin-reductase domain of HdrA has, in addition, a [4Fe-4S] cluster (HA4) that is surrounded by several basic residues and coordinated with a Cys386, Cys399, Cys403, and Cys404 sequence motif (consensus sequence CX10-16-Y/W/H/F-C-S/A/C-X2-3CC). HdrB is unusual in that spectroscopic studies have suggested that disulfide reduction occurs through two one-electron steps rather than the typical two-electron step. HdrB contains a duplicated CCG motif with the sequence CX31-39CCX35-36CXXC. This motif is predicted to be a binding motif for iron-sulfur clusters, which occurs in numerous microbes. Structure comparisons; Methanothermobacter wolfeii, Methanocaldococcus jannaschii [Wagner 2017]
- the methanogenic heterodisulfide reductase (HdrABC-MvhAGD) uses two noncubane [4Fe-4S] clusters for reduction. Analysis of the structure of the native heterododecameric HdrABC-MvhAGD complex at 2.15 A resolution. Subunit HdrB of heterodisulfide reductase (HdrABC-MvhAGD) contains two noncubane [4Fe-4S] clusters tht are involved in reduction activity. The heterodisulfide is clamped between the two noncubane [4Fe-4S] clusters and homolytically cleaved, forming coenzyme M and B bound to each iron. Coenzymes are consecutively released upon one-by-one electron transfer. The HdrABC-MvhAGD atomic model serves as a structural template for numerous HdrABC homologs involved in diverse microbial metabolic pathways. The multisubunit enzyme complex is composed of a dimer of two HdrABC-MvhAGD heterohexamers with a flavin-containing HdrA dimer in the center, to which two catalytic arms, MvhAGD and HdrBC, are attached. MvhA and MvhG are homologous to the large and small subunits of [NiFe] hydrogenase (EC 1.12.7.2), respectively. The thioredoxin reductase domain of HdrA (145 to 236 and 315 to 567) resembles thioredoxin reductase in the fold and geometry of the FAD-binding site but forms a completely different dimer interface, owing to the perpendicular position of the respective two-fold axes. The thioredoxin-reductase domain of HdrA has, in addition, a [4Fe-4S] cluster (HA4) that is surrounded by several basic residues and coordinated with a Cys386, Cys399, Cys403, and Cys404 sequence motif (consensus sequence CX10-16-Y/W/H/F-C-S/A/C-X2-3CC). HdrB is unusual in that spectroscopic studies have suggested that disulfide reduction occurs through two one-electron steps rather than the typical two-electron step. HdrB contains a duplicated CCG motif with the sequence CX31-39CCX35-36CXXC. This motif is predicted to be a binding motif for iron-sulfur clusters, which occurs in numerous microbes. Structure comparisons. Structure-function anaysis, detailed overview; Methanothermococcus thermolithotrophicus [Wagner 2017]
- evolution (HdrA homologues are found in many other microorganisms, i.e. anaerobic methanotrophic archaea, sulfate-reducing bacteria and archaea, sulfur-oxidizing bacteria, acetogenic bacteria, knallgas bacteria, and metal-reducing bacteria); Methanothermobacter wolfeii [Wagner 2017]
- evolution (HdrA homologues are found in many other microorganisms, i.e. anaerobic methanotrophic archaea, sulfate-reducing bacteria and archaea, sulfur-oxidizing bacteria, acetogenic bacteria, knallgas bacteria, and metal-reducing bacteria. The fifth cysteine Cys197' of Methanothermococcus thermolithotrophicus HdrA is exchanged for a selenocysteine in HdrA from Methanocaldococcus jannaschii); Methanothermococcus thermolithotrophicus, Methanocaldococcus jannaschii [Wagner 2017]
- evolution (conservation of Hdr and Fmd structures suggests that the complex of both is common among hydrogenotrophic methanogens); Methanospirillum hungatei [Watanabe 2021]
- evolution (the energy-conserving system in Methanomassiliicoccus luminyensis is unique, and the enzymes involved in this process are not found in this combination in members of the other methanogenic orders. The composition of the enzymes involved in ion translocation across the cytoplasmic membrane is different from all other methanogenic archaea); Methanomassiliicoccus luminyensis [Kroeninger 2019]
- metabolism (in methanogenic archaea, the carbon dioxide (CO2) fixation and methane-forming steps are linked through the heterodisulfide reductase (HdrABC)-[NiFe]-hydrogenase (MvhAGD) complex that uses flavin-based electron bifurcation to reduce ferredoxin and the heterodisulfide of coenzymes M and B); Methanothermobacter wolfeii, Methanothermococcus thermolithotrophicus, Methanocaldococcus jannaschii [Wagner 2017]
- metabolism (the first reaction of the methanogenic pathway from carbon dioxide (CO2) is the reduction and condensation of CO2 to formyl-methanofuran, catalyzed by formyl-methanofuran dehydrogenase (Fmd, EC 1.12.7.2). Strongly reducing electrons for this reaction are generated by heterodisulfide reductase (Hdr, EC 1.8.7.3) in complex with hydrogenase or formate dehydrogenase (Fdh) using a flavin-based electron-bifurcation mechanism); Methanospirillum hungatei [Watanabe 2021]
- metabolism (the process of methanogenesis in Methanomassiliicoccus luminyensis involves the transfer of methyl group from methanol or methylamines to 2-mercaptoethanesulfonate (HSCoM). The resulting methyl-S-CoM is reduced to methane by the methyl-CoM reductase which uses 7-mercaptoheptanoylthreonine phosphate (HS-CoB) as a reductant and forms the heterodisulfide (CoM-S-SCoB). The membrane-bound electron transport is based on the headless Fpo complex, which accepts electrons from Fdred and channels these electrons to the heterodisulfide reductase HdrD. And HdrD reduces the final electron acceptor the heterodisulfide (CoB-S-S-CoM)); Methanomassiliicoccus luminyensis [Kroeninger 2019]
- metabolism a methyl-CoM reductase catalyzes the reductive resolution of methyl-CoM to form methane and a disulfide CoM conjugate of coenzyme B (CoM-S-S-CoB). This is the penultimate conserved step in all pathways of methanogenesis leaving only the reduction of CoM-S-S-CoB and recycling of the key methanogen cofactors CoM and CoB.. The reduction of CoM-S-S-CoB is often coupled to the oxidation of H2, an exergonic reaction with a significant negative free-energy change. Methanogens conserve the free energy by coupling this exergonic reaction to the hydrogen-dependent reduction of ferredoxin, which on its own would be an endergonic reaction. These reactions are coupled through flavin-based electron bifurcation that maximizes the energy efficiency in hydrogenotrophic methanogenesis. Heterodisulfide reductase (Hdr) is the valve that closes the cycle of methanogenesis, allowing energy to be conserved and providing an energetic advantage to the cell. Hdr catalyzes flavin-based electron bifurcation that results in the exergonic reduction of heterodisulfide (CoMS-S-CoB) coupled to the endergonic reduction of ferredoxin. In the proposed mechanism of bifurcation, the bifurcation-site flavin receives two electrons from a single donor, and then bifurcate one electron to reduce the heterodisulfide and one electron to reduce ferredoxin. Another round of bifurcation results in the complete reduction of CoM-S-S-CoB to HS-CoB and HS-CoM and 2 equivalents of reduced ferredoxin. Hdr receives two electrons from the oxidation of H2 through MvhAGD [NiFe]-hydrogenase EC 1.8.98.4; Methanothermococcus thermolithotrophicus [Lubner 2017]
- metabolism reduction of the disulfide of coenzyme M and coenzyme B (CoMS-SCoB) by heterodisulfide reductases (HdrED and HdrABC) is the final step in all methanogenic pathways. Flavin-based electron bifurcation (FBEB) by soluble HdrABC homologues play additional roles in driving essential endergonic reactions at the expense of the exergonic reduction of CoMS-SCoM. In the first step of the CO2 reduction pathway, HdrABC complexed with hydrogenase (EC 1.12.1.2) or formate dehydrogenase generates reduces ferredoxin (Fdx2-) for the endergonic reduction of CO2 coupled to the exergonic reduction of CoMS-SCoB dependent on FBEB of electrons from H2 or formate, respectively. Roles for HdrABC:hydrogenase complexes are also proposed for pathways wherein the methyl group of methanol is reduced to methane with electrons from H2. The HdrABC complexes catalyze FBEB-dependent oxidation of H2 for the endergonic reduction of Fdx driven by the exergonic reduction of CoMS-SCoB. The Fdx2- supplies electrons for reduction of the methyl group to methane. In H2- independent pathways, threefourths of the methyl groups are oxidized producing Fdx2- and reduced coenzyme F420 (F420H2). The F420H2 donates electrons for reduction of the remaining methyl groups to methane requiring transfer of electrons from Fdx2- to F420. HdrA1B1C1 is proposed to catalyze FBEB-dependent oxidation of Fdx2- for the endergonic reduction of F420 driven by the exergonic reduction of CoMS-SCoB, see for EC 1.8.98.4. In H2- independent acetotrophic pathways (EC 1.8.98.5), the methyl group of acetate is reduced to methane with electrons derived from oxidation of the carbonyl group mediated by Fdx. Electron transport involves a membrane-bound complex (Rnf) that oxidizes Fdx2- and generates a NaC gradient driving ATP synthesis. It is postulated that F420 is reduced by Rnf requiring HdrA2B2C2 catalyzing FBEB-dependent oxidation of F420H2 for the endergonic reduction of Fdx driven by the exergonic reduction of CoMS-SCoB (EC 1.8.98.4). The Fdx2- is recycled by Rnf and HdrA2B2C2 thereby conserving energy. The HdrA2B2C2 is also proposed to play a role in Fe(III)-dependent reverse methanogenesis. A flavin-based electron confurcating (FBEC) HdrABC complex is proposed for nitrate-dependent reverse methanogenesis in which the oxidation of CoM-SH/CoB-SH and Fdx2- is coupled to reduction of F420. The F420H2 donates electrons to a membrane complex that generates a proton gradient driving ATP synthesis; Methanothermococcus thermolithotrophicus [Yan 2018]
- physiological function (energy conservation in the gut microbe Methanomassiliicoccus luminyensis is based on membrane-bound ferredoxin oxidation coupled to heterodisulfide reduction. Energy transduction is dependent on a membrane-bound ferredoxin:heterodisulfide oxidoreductase composed of reduced ferredoxin as an electron donor, at least one protein in the membrane fraction and the heterodisulfide reductase HdrD, which reduces the electron acceptor CoMS-S-CoB. Electron transfer of this respiratory chain proceeds with a rate of 145 nmol reduced heterodisulfide per min/mg membrane protein. Only protons are used as coupling ions for the generation of the electrochemical ion gradient. The membrane-bound F420H2:phenazine oxidoreductase complex (without the electron input module FpoF) probably catalyzes the oxidation of reduced ferredoxin and potentially acted as primary proton pump in this electron transport system); Methanomassiliicoccus luminyensis [Kroeninger 2019]
- physiological function (in the hydrogenotrophic methanogenic pathway, CO2 is reduced and then condensed to a C1-carrier methanofuran to form formyl-methanofuran. These reactions are catalyzed by the molybdenum-containing formyl-methanofuran dehydrogenase (EC 1.12.7.2), FmdABCDFG, or its tungsten isoform, FwdABCDFG. Electrons for CO2 reduction are provided by methyl viologen-reducing hydrogenase (MvhAG, EC 1.8.98.1) or formate dehydrogenase (FdhAB, EC 1.8.98.6) in complex with heterodisulfide reductase (HdrABC), which carries out flavin-based electron bifurcation (FBEB). In this process, the energy in a pair of electrons is split, giving rise to a strongly reducing electron for CO2 fixation and a weakly reducing electron for reduction of the heterodisulfide of coenzyme M and coenzyme B (CoM-S-S-CoB), a co-oxidant that is regenerated by the methane formation reaction. The electron transfer chain leads from formate via molybdopterin in FdhA to the FBEB-catalyzing HdrA. FdhB contains a partially solvent-exposed FAD molecule that forms a likely F420-binding site, which shows a fold similar to that of the FAD-containing site of F420-reducing hydrogenase (Frh). The electron transfer chains from FdhB FAD and the FdhA active site converge at an unpredicted [4Fe-4S] cluster with ligation from one histidine and three cysteine residues, and the [4Fe-4S] clusters in FdhAB form a conductive pathway with distances below 14 A); Methanospirillum hungatei [Watanabe 2021]
- physiological function (the HdrABC-MvhAGD complex catalyzes an iron-sulfur cluster-assisted disulfide reduction reaction. This reaction is integrated into a flavin-based electron bifurcation (FBEB) process, a mode of energy coupling that optimizes the energy yield of the cell. The key subunits are HdrA, which carries the electron-bifurcating flavin adenine dinucleotide (FAD), and HdrB, which has been proposed to be the heterodisulfide reductase site); Methanothermobacter wolfeii, Methanothermococcus thermolithotrophicus, Methanocaldococcus jannaschii [Wagner 2017]
- physiological function heterodisulfide reductase (Hdr) is the valve that closes the cycle of methanogenesis, allowing energy to be conserved and providing an energetic advantage to the cell. Hdr catalyzes flavin-based electron bifurcation that results in the exergonic reduction of heterodisulfide (CoMS-S-CoB) coupled to the endergonic reduction of ferredoxin. In the proposed mechanism of bifurcation, the bifurcation-site flavin receives two electrons from a single donor, and then bifurcate one electron to reduce the heterodisulfide and one electron to reduce ferredoxin. Another round of bifurcation results in the complete reduction of CoM-S-S-CoB to HS-CoB and HS-CoM and 2 equivalents of reduced ferredoxin; Methanothermococcus thermolithotrophicus [Lubner 2017]
- physiological function reduction of the disulfide of coenzyme M and coenzyme B (CoMS-SCoB) by heterodisulfide reductases (HdrED and HdrABC) is the final step in all methanogenic pathways. Flavin-based electron bifurcation (FBEB) by soluble HdrABC homologues play additional roles in driving essential endergonic reactions at the expense of the exergonic reduction of CoMS-SCoM; Methanothermococcus thermolithotrophicus [Yan 2018]
- the HdrABC subunits have different catalytic activities and contain the cofactors that comprise the electron-transferring conduits and heterodisulfide binding site, and facilitate the bifurcation of electrons from the sole flavin adenine dinucleotide (FAD) molecule in HdrA, see also EC 1.8.98.1, EC 1.8.98.4, and EC 1.8.98.5. The unusual noncubane iron-sulfur clusters are observed to bind and catalyze the reduction of CoM-S-S-CoB, and, based on crystal-soaking experiments with the disulfide, HS-CoB dissociates first after reduction from the first round of bifurcation. HS-CoM then dissociates after reduction from the second round of bifurcation. Structure-function relationship, overview; Methanothermococcus thermolithotrophicus [Lubner 2017]

References:
[Ramos 2015] Ramos, A.R.; Grein, F.; Oliveira, G.P.; Venceslau, S.S.; Keller, K.L.; Wall, J.D.; Pereira, I.A. The FlxABCD-HdrABC proteins correspond to a novel NADH dehydrogenase/heterodisulfide reductase widespread in anaerobic bacteria and involved in ethanol metabolism in Desulfovibrio vulgaris Hildenborough (2015), Environ. Microbiol., 17, 2288-2305 .
[Kroeninger 2016] Kroeninger, L.; Berger, S.; Welte, C.; Deppenmeier, U. Evidence for the involvement of two heterodisulfide reductases in the energy-conserving system of Methanomassiliicoccus luminyensis (2016), FEBS J., 283, 472-483 .
[Yan 2017] Yan, Z.; Wang, M.; Ferry, J.G. A ferredoxin- and F420H2-dependent, electron-bifurcating, heterodisulfide reductase with homologs in the domains Bacteria and Archaea (2017), mBio, 8, e02285-16 .
[Hamann 2007] Hamann, N.; Mander, G.J.; Shokes, J.E.; Scott, R.A.; Bennati, M.; Hedderich, R. A cysteine-rich CCG domain contains a novel [4Fe-4S] cluster binding motif as deduced from studies with subunit B of heterodisulfide reductase from Methanothermobacter marburgensis (2007), Biochemistry, 46, 12875-12885 .
[Mangold 2011] Mangold, S.; Valdes, J.; Holmes, D.S.; Dopson, M. Sulfur metabolism in the extreme acidophile Acidithiobacillus caldus (2011), Front. Microbiol., 10, 17 .
[Fielding 2013] Fielding, A.J.; Parey, K.; Ermler, U.; Scheller, S.; Jaun, B.; Bennati, M. Advanced electron paramagnetic resonance on the catalytic iron-sulfur cluster bound to the CCG domain of heterodisulfide reductase and succinate quinone reductase (2013), J. Biol. Inorg. Chem., 18, 905-915 .
[Buan 2010] Buan, N.R.; Metcalf, W.W. Methanogenesis by Methanosarcina acetivorans involves two structurally and functionally distinct classes of heterodisulfide reductase (2010), Mol. Microbiol., 75, 843-853 .
[Lubner 2017] Lubner, C.E.; Peters, J.W. Electron bifurcation makes the puzzle pieces fall energetically into place in methanogenic energy conservation (2017), ChemBioChem, 18, 2295-2297 .
[Kroeninger 2019] Kroeninger, L.; Steiniger, F.; Berger, S.; Kraus, S.; Welte, C.U.; Deppenmeier, U. Energy conservation in the gut microbe Methanomassiliicoccus luminyensis is based on membrane-bound ferredoxin oxidation coupled to heterodisulfide reduction (2019), FEBS J., 286, 3831-3843 .
[Yan 2018] Yan, Z.; Ferry, J. Electron bifurcation and confurcation in methanogenesis and reverse methanogenesis (2018), Front. Microbiol., 9, 1322 .
[Wagner 2017] Wagner, T.; Koch, J.; Ermler, U.; Shima, S. Methanogenic heterodisulfide reductase (HdrABC-MvhAGD) uses two noncubane [4Fe-4S] clusters for reduction (2017), Science, 357, 699-703 .
[Watanabe 2021] Watanabe, T.; Pfeil-Gardiner, O.; Kahnt, J.; Koch, J.; Shima, S.; Murphy, B. Three-megadalton complex of methanogenic electron-bifurcating and CO2-fixing enzymes (2021), Science, 373, 1151-1156 .